Organism: Homo sapiens

Steps in order:

Step 1. DT A:B binds HBEGF and CD9 on the target cell surface
Equation: DT A:B [extracellular region] + CD9 [plasma membrane] + HBEGF(20-208) [plasma membrane] => DT:HBEGF:CD9 [plasma membrane]
Diphtheria toxin fragments A and B, linked by a disulfide bond (DT A:B) (Collier and Kandel 1971; DeLange et al. 1979; Lambotte et al. 1980; Michel et al. 1972) bind to molecules of proheparin-binding EGF-like growth factor (HBEGF) and CD9 antigen on the target cell plasma membrane. While binding to HBEGF is sufficient for DT A:B uptake into a target cell, presence of CD9 on the target cell surface substantially increases its sensitivity to DT and cross-linking and immunopreciptitation studies indicate that DT A:B, HBEGF, and CD9 form a complex on the cell surface (Brown et al. 1993; Iwamoto et al. 1994). The organization and order of assembly of the complex are not known.
Where:
  DT A:B = complex of DT(226-567) disulfide bonded (Unknown), DT(33-225) disulfide bonded (Unknown)
  DT(226-567) disulfide bonded (Unknown): with L-cystine (cross-link) at 233
  DT(33-225) disulfide bonded (Unknown): with L-cystine (cross-link) at 218
  DT:HBEGF:CD9 = complex of DT A:B, CD9, HBEGF(20-208)
PMID: 221484, 8367482, 5545092, 8194524, 5022429, 7462325
Next: step 2

Step 2. Clathrin-mediated endocytosis of DT:HBEGF:CD9
Equation: DT:HBEGF:CD9 [plasma membrane] => DT:HBEGF:CD9 [clathrin-coated endocytic vesicle membrane]
The complex of diphtheria toxin (DT A:B) and target cell surface proteins HBEGF and CD9 is taken up by endocytosis into a clathrin-coated vesicle (Moya et al. 1985; Murphy 2011).
PMID: 2862151, 22069710
Next: step 3

Step 3. DT:HBEGF:CD9 is transported from clathrin-coated vesicle to endosome
Equation: DT:HBEGF:CD9 [clathrin-coated endocytic vesicle membrane] => DT:HBEGF:CD9 [endocytic vesicle membrane]
The target cell clathrin-coated vesicle containing diphtheria toxin (DT A:B) in a complex with target cell proteins HBEGF and CD9 is transformed into an endocytic vesicle (Murphy 2011).
PMID: 22069710
Next: step 4

Step 4. DT fragment B transports DT fragment A from target cell endosome membrane
Equation: DT:HBEGF:CD9 [endocytic vesicle membrane] => DT(33-225) (Unknown) [cytosol] + DT(226-567) (Unknown) [endocytic vesicle membrane] + HBEGF(20-208) [endocytic vesicle membrane] + CD9 [endocytic vesicle membrane]
Catalysed by: DT:HBEGF:CD9 [endocytic vesicle membrane], transmembrane protein transporter activity (active unit: DT(226-567) disulfide bonded (Unknown))
Activated by: HSP90AB1(2-724) [cytosol] | TXNRD1 [cytosol] | H+ [endocytic vesicle lumen] | HSP90AA1(2-732) [cytosol]
The normal process of acidification of the endocytic vesicle containing diphtheria toxin (DT A:B) associated with target cell proteins HBEGF and CD9 is thought to cause a conformational change in the toxin. Its B fragment forms a channel in the endocytic vesicle membrane through which the A fragment is extruded into the target cell cytosol. There, reduction of the disulfide bond connecting the A and B fragments releases the A fragment to refold. The process requires participation of target cell heat shock proteins (HSP90AA1 and HSP90AB1) and thioredoxin reductase 1 (TXNRD1), which may mediate disulfide bond cleavage (Ratts et al. 2003; Murphy 2011).
PMID: 22069710, 12668662
Next: step 5

Step 5. DT fragment A ADP-ribosylates target cell EEF
Equation: diphthamide EEF2 + NAD => NAM + ADP-ribo-EEF2
Compartment: cytosol
Catalysed by: DT(33-225) (Unknown), NAD+-diphthamide ADP-ribosyltransferase activity (EC 2.4.2.36)
Target cell elongation factor 2 (EEF2) is ADP-ribosylated in a reaction catalyzed by cytosolic diphtheria toxin fragment A (DT A), inactivating it (Honjo et al. 1971; Van Ness et al. 1980a,b). The loss of EEF2 activity blocks target cell protein synthesis, and a small number of DT A molecules are capable of inactivating sufficient EEF2 to cause target cell death (Collier 1975).
Where:
  diphthamide EEF2: with dipthamide at 715
  NAM = nicotinamide
  ADP-ribo-EEF2: with N-tau-(ADP-ribosyl)diphthamide at 715
PMID: 4326212, 7430147, 164179, 7000782
Follows, from another pathway: DPH6 ligates ammonium to diphthine-EEF2

Genes (6): CD9, EEF2, HBEGF, HSP90AA1, HSP90AB1, TXNRD1
Corynephage beta genes: Unknown

These steps make up the pathway: Uptake and function of diphtheria toxin
Reactome R-HSA-5336415

Parent pathway: Uptake and actions of bacterial toxins

Diphtheria is a serious, often fatal human disease associated with damage to many tissues. Bacteria in infected individuals, however, are typically confined to the lining of the throat or to a skin lesion; systemic effects are due to the secretion of an exotoxin encoded by a lysogenic bacteriophage. The toxin is encoded as a single polypeptide but is cleaved by host furin-like proteases to yield an aminoterminal fragment A and a carboxyterminal fragment B, linked by a disulfide bond. Toxin cleavage can occur when it first contacts the target cell surface, as annotated here, or as late as the point at which fragment A is released into the cytosol. Fragment B mediates toxin uptake into target cell endocytic vesicles, where acidification promotes a conformational change enabling fragment B to form a channel in the vesicle membrane through which fragment A is extruded into the target cell cytosol. Cleavage of the inter-fragment disulfide bond frees DT fragment A, which catalyzes ADP ribosylation of the translation elongation factor 2 (EEF2) in a target cell, thereby blocking protein synthesis. Neither fragment is toxic to human cells by itself (Collier 1975; Pappenheim 1977; Murphy 2011).
PMID: 20040, 22069710, 164179